# CPK6, calcium dependent protein kinase 6 (Arabidopsis thaliana)

Lipid-related gene in the LIPID MAPS Proteome Database (LMP010009). Gene ID 816235. UniProt Q38872.

Synonyms: ARABIDOPSIS THALIANA CALCIUM-DEPENDENT PROTEIN KINASE 6; ARABIDOPSIS THALIANA CALMODULIN-DOMAIN PROTEIN KINASE 3; ATCDPK3; ATCPK6; calcium dependent protein kinase 6; CALCIUM-DEPENDENT PROTEIN KINASE 6; CALMODULIN-DOMAIN PROTEIN KINASE 3; CPK6; F5J6.13; F5J6_13
Alternate names: calcium dependent protein kinase 6
EC Number: 2.7.11.1
Summary: Encodes calcium dependent protein kinase 6 (CPK6), a member of the Arabidopsis CDPK gene family. CDPKs contain an intrinsic Ca2+-activation domain with four EF hand Ca2+-binding sites. CDPKs protein kinases have been proposed to function in multiple plant signal transduction pathways downstream of [Ca2+]cyt elevations, thus transducing various physiological responses. CPK6 is expressed in both guard cells and mesophyll cells. Functions in guard cell ion channel regulation. ABA and Ca(2+) activation of slow-type anion channels and, interestingly, ABA activation of plasma membrane Ca(2+)-permeable channels were impaired in independent alleles of single and double cpk3cpk6 mutant guard cells. Furthermore, ABA- and Ca(2+)-induced stomatal closing were partially impaired in these cpk3cpk6 mutant alleles. CPK3 is also a member of the Arabidopsis CDPK family.
KEGG pathways: Plant-pathogen interaction
GO function: ATP binding (IEA); calcium ion binding (IEA); calcium-dependent protein serine/threonine kinase activity (IDA); protein serine/threonine kinase activity (IDA)
GO process: abscisic acid-activated signaling pathway (IMP); protein autophosphorylation (IDA); regulation of anion channel activity (IMP); regulation of stomatal movement (IMP); regulation of stomatal opening (IMP); response to abscisic acid (IDA)
GO component: cytosol (IDA); membrane (TAS); plasma membrane (IDA)
Domains: EF-Hand 1, calcium-binding site; EF-hand domain; EF-hand domain pair; Protein kinase domain; Protein kinase, ATP binding site; Protein kinase-like domain; Serine/threonine-protein kinase, active site; Serine/threonine/dual specificity protein kinase, catalytic domain